SynGO synapse annotation of Dact1
Organism: Mus musculus
Type: Gene Ontology causal activity model
Rationale: Fig.1: "Dact1 is present at forebrain synapses" - "This staining, which was absent from Dact1-/- HCNs (Fig 1B), colocalized with synaptic markers, including at punctate intensities of the excitatory postsynaptic marker protein PSD95 likely to correspond to postsynaptic sites (Fig 1C-H). Supporting a postsynaptic localization for Dact1, immunoblotting of subcellular fractions derived from forebrain cortical cultures revealed that recombinantly expressed FLAG-Dact1 co-partitioned with PSD95 in postsynaptic, as opposed to presynaptic, fractions (Fig 1I).". Experimental description: - "Dact1 is a postsynaptic protein required for dendrite, spine, and excitatory synapse development in the mouse forebrain"
Gene products: Dact1

Annotated activities:
1. activity of Dact1 [cell fractionation, cell-based assay, confocal microscopy, immunodetection assay, qualitative western immunoblotting: PMID 20335472]
   occurs in: postsynapse (part of glutamatergic synapse (part of hippocampal formation)) [PMID 20335472]